EEF1E1-BLOC1S5 (Homo sapiens): relations recorded in Comparative Toxicogenomics Database

EEF1E1-BLOC1S5 is affected by Bisphenol B [PMID 34186270]; bisphenol F [PMID 34186270]; cisplatin [PMID 27392435].